Compound: Urdamycinone B
KEGG compound C12404

## Properties
Formula: C25H24O8
Exact mass: 452.1471
Mol weight: 452.45

## Reactions
Urdamycinone B + dTDP-beta-L-rhodinose <=> 100-1 + dTDP (R06659)
Urdamycinone B <=> 104-2 (R06661)

## Pathways
Biosynthesis of type II polyketide products (map01057)
Biosynthesis of secondary metabolites (map01110)

## Classification
Lipids > PK  Polyketides > PK08 Angucyclines

## Cross-references
PubChem: 582794
ChEBI: 32283
NIKKAJI: J1.043.914K
